D-alanine degradation in Acinetobacter baumannii (strain AB0057)

Class: Amino-acid degradation

Sub-pathway: NH(3) and pyruvate from D-alanine
Step 1 of 1: D-amino acid dehydrogenase, gene dadA (AB57_0138), UniProt B7I1Q9, EC 1.4.99.-
  a D-alpha-amino acid + A + H2O = a 2-oxocarboxylate + AH2 + NH4(+) [RHEA:18125]
  Cofactors: FAD
